A signaling pathway AKTing up in schizophrenia
A signaling pathway AKTing up in schizophrenia. P. Alexander Arguello, et al. J Clin Invest. 2008 Jun 2;118(6):2018-2021. PMC2391280, F1

(A) Indicated are the 5 SNPs within the AKT1 locus that were examined by Emamian et al. (), as well as by Tan et al. in their current study in this issue of the JCI (). The rs1130233 SNP that reduces expression of AKT1 appears in red. AKT1 has 16 exons (boxes). Coding sequence (blue boxes) flanked by the start (ATG) and stop (TGA) codons as well as expressed noncoding sequence (white boxes) are indicated. (B) AKT is a key node for various signaling systems. DA in the cortex is inactivated by COMT and activates DRD1-coupled cAMP signaling whereas DRD2 decreases cAMP levels and inhibits AKT activity via β-arrestin2. GABA, glutamate (GLU), and various growth factors (GFs) also modulate AKT activity via PI3K, resulting in alterations in synaptic growth and transmission. (C) These combined effects on DA modulation and synaptic connectivity may alter the function of cells (circles) within neuronal circuits important for cognitive function. The caudate of the basal ganglia plays a critical role in gating information and restricting access to working memory, which relies on proper connections among cortical neurons in the PFC. The gating of information itself is heavily dependent on DA transmission, which originates from the ventral tegmental area (VTA). One possible, although probably oversimplified, scenario is that sensitization to DA via DRD2 may lead to psychotic symptoms and, coupled with altered neuronal connectivity and decreased DRD1 signaling, also contribute to cognitive dysfunction. Dashed lines represent the functional impairments resulting from the SNP4-dependent attenuation of AKT1 expression and signaling.

Possible Homo sapiens genes, matched automatically to the figure's text: AKT1, COMT, DRD2, DRD1
